MNXR200797: reaction in the MetaNetX namespace

Reaction: herquline C (MNXM1410640) = herquline A (MNXM748144)
Mass and charge balanced.
Compounds:
- herquline C (MNXM1410640; chebi:229730), C19H27N2O2, charge 1, SMILES CN1C[C@@H]2CC3=C[C@@H](C(=O)CC3)[C@H]3C=C(CCC3=O)C[C@H]1C[NH2+]2
- herquline A (MNXM748144; chebi:145880), C19H27N2O2, charge 1, SMILES C[NH+]1C[C@@H]2C[C@H]3CCC(=O)[C@H]4[C@H]3N2C[C@@H]1CC1=C[C@H]4C(=O)CC1

The same reaction in each source database:
- Rhea 62956: herquline C = herquline A
